Pathway figure: The p,p′-DDE-induced effects in promyelocytic HL-60 cells
Paper: Exposure to p,p′-DDE Induces Morphological Changes and Activation of the PKCα-p38-C/EBPβ Pathway in Human Promyelocytic HL-60 Cells. Nallely A. Torres-Avilés, et al. Biomed Res Int. 2016;2016:1375606. PMC5090076, F7
Text mining of the figure suggests these Homo sapiens genes: PLA2G2E, PLA2G7, PLA2G1B, PLA2G4A, CA2, PLA2G12A, PLA2G2D, PLA2G2C, PLA2G2A, MAPK14, MAPK11, PLA2G5, PLA2G3, MAPK13, PLA2G6, MAPK12, PLA2G4D, PLA2G2F, PRKCA, PLA2G4C, PLA2G10, PLA2G12B

Caption: Schematic representation of the p,p′-DDE-induced effects in promyelocytic HL-60 cells. p,p′-DDE induces PKCα and p38 activation as well as augmentation of the levels of C/EBPβ in nuclei. Calcium ions, oxidative stress, and PLA2 participate in the activation of the PKCα-p38 signalling pathway. A biologically plausible relationship between p,p′-DDE and its effects on PKCα, p38, and C/EBPβ and morphological changes in promyelocytic HL-60 cells are indicated.
